Adrenal C19 steroid pathway
11-Oxygenated C19 Steroids Do Not Decline With Age in Women. Aya T Nanba, et al. J Clin Endocrinol Metab. 2019 Jul;104(7):2615-2622. PMC6525564, F4

Adrenal C19 steroid pathway. The synthesis of C19 steroids requires both HSD3B2 and CYB5A), whereas the synthesis of sulfated steroids occurs via SULT2A1, which competes with HSD3B2 for the same substrates. Segregation of HDS3B2 and CYB5A to separate zones (ZF and ZR, respectively), along with abundant SULT2A1 expression, as observed in young adrenals, favors the synthesis of DHEAS. Conversely, lower SULT2A1 expression and proximity of HSD3B2- and CYB5A-expressing cells, as observed in old adrenals, favor the synthesis of active androgens. CYP11A1, cytochrome P450 cholesterol side-chain cleavage; CYP11B1, 11β-hydroxylase; CYP17A1, 17α-hydroxylase/17,20-lyase; HSD11B2, 11β-hydroxysteroid dehydrogenase, type 2; StAR, steroidogenic acute regulatory protein.

Text mining of the figure suggests these Homo sapiens genes: HSD3B2, CYB5A, STAR, CYP11A1, CYP17A1, CYP11B1, HSD11B2, AKR1C3
